3-hydroxypimeloyl-CoA dehydrogenase
Rhea reaction RHEA:11168

Enzyme classification: EC 1.1.1.259, 3-hydroxypimeloyl-CoA dehydrogenase
Equation: 3-hydroxy-6-carboxyhexanoyl-CoA + NAD(+) = 3-oxo-6-carboxyhexanoyl-CoA + NADH + H(+)
Left side:
- 3-hydroxy-6-carboxyhexanoyl-CoA [3-hydroxypimeloyl-CoA(5−)]: CHEBI:57343; formula C28H41N7O20P3S, charge -5; SMILES CC(C)(COP(=O)([O-])OP(=O)([O-])OC[C@H]1O[C@@H](n2cnc3c(N)ncnc32)[C@H](O)[C@@H]1OP(=O)([O-])[O-])[C@@H](O)C(=O)NCCC(=O)NCCSC(=O)CC(O)CCCC(=O)[O-]
- NAD(+) [NAD(1−)]: CHEBI:57540; formula C21H26N7O14P2, charge -1; SMILES NC(=O)c1ccc[n+]([C@@H]2O[C@H](COP(=O)([O-])OP(=O)([O-])OC[C@H]3O[C@@H](n4cnc5c(N)ncnc54)[C@H](O)[C@@H]3O)[C@@H](O)[C@H]2O)c1
Right side:
- 3-oxo-6-carboxyhexanoyl-CoA [3-oxopimeloyl-CoA(5−)]: CHEBI:57350; formula C28H39N7O20P3S, charge -5; SMILES CC(C)(COP(=O)([O-])OP(=O)([O-])OC[C@H]1O[C@@H](n2cnc3c(N)ncnc32)[C@H](O)[C@@H]1OP(=O)([O-])[O-])[C@@H](O)C(=O)NCCC(=O)NCCSC(=O)CC(=O)CCCC(=O)[O-]
- NADH [NADH(2−)]: CHEBI:57945; formula C21H27N7O14P2, charge -2; SMILES NC(=O)C1=CN([C@@H]2O[C@H](COP(=O)([O-])OP(=O)([O-])OC[C@H]3O[C@@H](n4cnc5c(N)ncnc54)[C@H](O)[C@@H]3O)[C@@H](O)[C@H]2O)C=CC1
- H(+) [hydron]: CHEBI:15378; formula H, charge 1; SMILES [H+]
Reaction SMILES (left to right): CC(C)(COP(=O)([O-])OP(=O)([O-])OC[C@H]1O[C@@H](N2C=NC3=C2N=CN=C3N)[C@H](O)[C@@H]1OP(=O)([O-])[O-])[C@@H](O)C(=O)NCCC(=O)NCCSC(=O)CC(O)CCCC(=O)[O-].NC(=O)C1=CC=C[N+]([C@@H]2O[C@H](COP(=O)([O-])OP(=O)([O-])OC[C@H]3O[C@@H](N4C=NC5=C4N=CN=C5N)[C@H](O)[C@@H]3O)[C@@H](O)[C@H]2O)=C1>>CC(C)(COP(=O)([O-])OP(=O)([O-])OC[C@H]1O[C@@H](N2C=NC3=C2N=CN=C3N)[C@H](O)[C@@H]1OP(=O)([O-])[O-])[C@@H](O)C(=O)NCCC(=O)NCCSC(=O)CC(=O)CCCC(=O)[O-].NC(=O)C1=CN([C@@H]2O[C@H](COP(=O)([O-])OP(=O)([O-])OC[C@H]3O[C@@H](N4C=NC5=C4N=CN=C5N)[C@H](O)[C@@H]3O)[C@@H](O)[C@H]2O)C=CC1.[H+]
Status: approved, chemically balanced.
Gene Ontology function: GO:0018464 3-hydroxypimeloyl-CoA dehydrogenase activity
Cross-references: MetaCyc 1.1.1.259-RXN; KEGG R05305

Literature: PMID:8990279
